Calvin cycle/Pentose phosphate pathway in Synechocystis sp. PCC 6803
Subsystem of iSynCJ816, a genome-scale metabolic model of Synechocystis sp. PCC 6803. It holds 2 reactions and 3 genes.
The model file names no subsystems; reactions are grouped by the subsystem or pathway that their identifiers have in BiGG, VMH, KEGG or MetaCyc, so a group may be only a fragment of its pathway.

- ATP C10H12N5O13P3 + D-Ribulose 5-phosphate => ADP C10H12N5O10P2 + H+ + D-Ribulose 1,5-bisphosphate in the cytosol. Phosphoribulokinase (EC 2.7.1.19), encoded by SGL_RS11625. Rhea 19365, 19367; KEGG R01523; MetaNetX MNXR103217.
- D-Fructose 6-phosphate + Phosphate => Acetyl phosphate + D-Erythrose 4-phosphate + H2O in the cytosol. Phosphoketolase (fructose-6-phosphate utilizing), encoded by SGL_RS16950 or SGL_RS18020.